paqr7b (ZFIN:ZDB-GENE-030728-2)
GO-CAM causal activity model. Organism: Danio rerio.

Annotated activities:
- paqr7b acts causally upstream of or within signal transduction [PMID 16899559]
- paqr7b acts causally upstream of or within oocyte maturation [PMID 12574519]
- paqr7b acts causally upstream of or within response to steroid hormone [PMID 16899559]
- paqr7b has steroid binding [PMID 16899559]
Other statements:
- paqr7b (located in plasma membrane) [PMID 12574519]